Organism: Arabidopsis thaliana
Source: ATRM (Arabidopsis Transcriptional Regulatory Map)

Activated targets (13):
- GA2OX6 (AT1G02400), gibberellin 2-oxidase 6: PMID 18757556
- GA3OX1 (AT1G15550), gibberellin 3-oxidase 1: PMID 18757556
- COR47 (AT1G20440), cold-regulated 47: PMID 18757556, 9881163
- AT1G20630, catalase 1: PMID 15341633, 12114563
- RAP2.6 (AT1G43160), uncharacterized protein: PMID 15173567
- RAP2.1 (AT1G46768), uncharacterized protein: PMID 20230648, 15173567
- GA2OX3 (AT2G34555), gibberellin 2-oxidase 3: PMID 18757556
- COR15A (AT2G42540), cold-regulated 15a: PMID 12114563, 9707537, 18757556, 9881163, 9636231
- LTI30 (AT3G50970), dehydrin family protein: PMID 18088305
- P5CS2 (AT3G55610), delta 1-pyrroline-5-carboxylate synthase 2: PMID 18757556
- KIN2 (AT5G15970), stress-responsive protein (KIN2) / stress-induced protein (KIN2) / cold-responsive protein (COR6.6) / cold-regulated protein (COR6.6): PMID 9733520
- RGL3 (AT5G17490), RGA-like protein 3: PMID 18757556
- LTI78 (AT5G52310), low-temperature-responsive protein 78 (LTI78) / desiccation-responsive protein 29A (RD29A): PMID 10097388, 9733520, 9636231

Repressed targets (1):
- KIN1 (AT5G15960), stress-responsive protein (KIN1) / stress-induced protein (KIN1): PMID 17092313

Regulon: CBF1 regulon
Regulator gene: AT4G25490, C-repeat/DRE binding factor 1
